MNXR149304: phosphonate:NAD+ oxidoreductase

Reaction: phosphonate (MNXM1094019) + NAD(+) (MNXM8) + H2O (WATER) = NADH (MNXM10) + H(+) (MNXM1) + phosphate (MNXM9)
Mass and charge balanced.
Compounds:
- phosphonate (MNXM1094019; chebi:16215), HO3P, charge -2, SMILES [H]P(=O)([O-])[O-]
- NAD(+) (MNXM8; chebi:57540), C21H26N7O14P2, charge -1, SMILES NC(=O)C1=CC=C[N+]([C@@H]2O[C@H](COP(=O)([O-])OP(=O)([O-])OC[C@H]3O[C@@H](N4C=NC5=C4N=CN=C5N)[C@H](O)[C@@H]3O)[C@@H](O)[C@H]2O)=C1
- H2O (WATER; mnx:WATER), H2O, charge 0, SMILES [H]O[H]
- NADH (MNXM10; chebi:57945), C21H27N7O14P2, charge -2, SMILES NC(=O)C1=CN([C@@H]2O[C@H](COP(=O)([O-])OP(=O)([O-])OC[C@H]3O[C@@H](N4C=NC5=C4N=CN=C5N)[C@H](O)[C@@H]3O)[C@@H](O)[C@H]2O)C=CC1
- H(+) (MNXM1; mnx:PROTON), H, charge 1, SMILES [H+]
- phosphate (MNXM9; chebi:43474), HO4P, charge -2, SMILES [H]OP(=O)([O-])[O-]
EC numbers: 1.20.1.1 (phosphite dehydrogenase)

The same reaction in each source database:
- BiGG PHNO: 3 H+ + Nicotinamide adenine dinucleotide - reduced + Phosphate = H2O H2O + Nicotinamide adenine dinucleotide + Phosphonate
- KEGG R05746 (phosphonate:NAD+ oxidoreductase): Phosphonic acid + NAD+ + H2O <=> Orthophosphate + NADH + H+
- MetaCyc 1.20.1.1-RXN: phosphonate + H2O + NAD+ => phosphate + NADH + H+
- Rhea 13173: phosphite + NAD(+) + H2O = phosphate + NADH + 3 H(+)
- ModelSEED rxn04004 (phosphonate:NAD+ oxidoreductase; NAD:phosphite oxidoreductase; R05746; phosphite dehydrogenase; phosphonate dehydrogenase): H2O + NAD + Phosphonate = NADH + Phosphate + 2 H+
